Pathway figure: Schematic description of tryptophan metabolic pathways with assigned physiological roles and regulatory points of select metabolites
Paper: The Role of the Kynurenine Signaling Pathway in Different Chronic Pain Conditions and Potential Use of Therapeutic Agents. Filip Jovanovic, et al. Int J Mol Sci. 2020 Sep;21(17):6045. PMC7503462, F1
Automatic matches of the figure's words to Homo sapiens gene names (unchecked): ASMT, IL1B, IDO2, KYNU, KMO

Caption: Schematic description of tryptophan metabolic pathways with assigned physiological roles and regulatory points of select metabolites. Abbreviations: HPA, hypothalamic pituitary adrenal; IFN-γ, interferon-γ; IL-1β, interleukin IL-1β; IL-6, interleukin IL-6; mGlu2, metabotropic glutamate receptor 2; mGlu4, metabotropic glutamate receptor 4; NAD(P)+, nicotinamide adenine dinucleotide phosphate; NFκB, nuclear factor-κB; NMDA, N-methyl-d-aspartate; TNF-α; tumor necrosis factor α.
